Protein lipoylation via endogenous pathway in Xanthomonas campestris pv. campestris (strain ATCC 33913 / DSM 3586 / NCPPB 528 / LMG 568 / P 25)

Class: Protein modification

Sub-pathway: protein N(6)-(lipoyl)lysine from octanoyl-[acyl-carrier-protein]
Step 1 of 2: Octanoyltransferase, gene lipB (XCC3452), UniProt Q8P589, EC 2.3.1.181
  octanoyl-[ACP] + L-lysyl-[protein] = N(6)-octanoyl-L-lysyl-[protein] + holo-[ACP] + H(+) [RHEA:17665]
  Location: Cytoplasm
  Evidence for the pathway: by sequence model
Step 2 of 2: Lipoyl synthase, gene lipA (XCC3451), UniProt Q8P590, EC 2.8.1.8
  [[Fe-S] cluster scaffold protein carrying a second [4Fe-4S](2+) cluster] + N(6)-octanoyl-L-lysyl-[protein] + 2 oxidized [2Fe-2S]-[ferredoxin] + 2 S-adenosyl-L-methionine + 4 H(+) = [[Fe-S] cluster scaffold protein] + N(6)-[(R)-dihydrolipoyl]-L-lysyl-[protein] + 4 Fe(3+) + 2 hydrogen sulfide + 2 5'-deoxyadenosine + 2 L-methionine + 2 reduced [2Fe-2S]-[ferredoxin] [RHEA:16585]
  Cofactors: [4Fe-4S] cluster
  Location: Cytoplasm
  Function: Catalyzes the radical-mediated insertion of two sulfur atoms into the C-6 and C-8 positions of the octanoyl moiety bound to the lipoyl domains of lipoate-dependent enzymes, thereby converting the octanoylated domains into lipoylated derivatives.
  Evidence for the pathway: by sequence model
